EC 2.7.7.B22: transposase (BRENDA) (part 1 of 2)
Reaction: binds to the ends of a transposon (DNA that moves) and catalyzes the movement of the transposon to another part of the genome by a cut and paste mechanism or a replicative transposition mechanism
Class: Transferases > Transferring phosphorus-containing groups > Nucleotidyltransferases
Synonyms: IS200 transposase, IS30-like transposase, ISC1041, SSO1474, Ta0474

Protein:
- Escherichia coli O103:H2, Escherichia coli O103:H2 EHEC, Drosophila buzzatii, Homo sapiens, Halobacterium salinarum, Halobacterium salinarum NRC 1, Brucella melitensis, Brucella melitensis Rev1, Tribolium castaneum, Kluyveromyces lactis [Thakker 2016, Marzo 2013, Escobar 2016, Abrusan 2016, Voigt 2016, Leighton 2014, Carpentier 2014, Gomes-Filho 2015, Mancilla 2013, Boehme 2016, Querques 2019, BRENDA reference 762040, Chiruvella 2016]
- IS10R; Escherichia coli [Ellis 2015]
- F7S919; Acidiphilium sp. PM [Diaz-Maldonado 2015]
- H9AER4; Carassius auratus [Shen 2016, Xu 2015, Jiang 2016]
- O74034; Saccharolobus solfataricus, Saccharolobus solfataricus MT-4 / DSM 5833 [Ammendola 1998]
- P08770; Zea mays [Lamb-Palmer 2013]
- Q25438; Musca domestica [BRENDA reference 762045]
- Q25442; Musca domestica [Hickman 2014]
- Q465C2; Methanosarcina barkeri, Methanosarcina barkeri DSM 804 [Diaz-Maldonado 2015]
- SETMAR (Q53H47); Homo sapiens [Claeys Bouuaert 2017]
- SSO1474 (Q97Y68); Saccharolobus solfataricus, Saccharolobus solfataricus P2 [Lee 2005]
- Ta0474 (Q9HKW9); Thermoplasma acidophilum [Kang 2006]
- tnpA (Q46731); Escherichia coli [Kia 2017, Lu 2020]
- tnsA (P13988), tnsB (P13989) (tnsA and tnsB); Escherichia coli [Choi 2014]

Natural substrates and products:
- H2K A/J muscle cells properly express full-length human DYSF following SB-mediated gene transfer. A duplicate of Spc5-12 (2xSpc5-12) regulatory sequence proves to be the most efficient in driving transgene expression in H2K A/J myoblasts. Corrected H2K A/J myoblasts can efficiently be transplanted into Scid/BLA/J mouse muscle; Homo sapiens [Escobar 2016]
- the sleeping beauty transposon DNA contains the gene to be inserted into the target DNA flanked by inverted terminal repeats (IR-DRleft and IR-DRright). Each inverted terminal repeat contains two, inner and outer, direct repeats (DRs). The DRs represent binding sites for the transposase enzyme. Sleeping beauty, SB, appears to be the most random in preferences for integration sites, requiring only a TA dinucleotide basepair. Binding mechanism, detailed overview; Homo sapiens [Carpentier 2014]
- additional information; comment, then products: formation of a Hermes transposase-DNA complex. Bipartite DNA recognition at hAT transposon ends and Hermes-DNA interactions within the transpososome. No protein-DNA interactions involving bp 12-16 of the TIR. The avidity provided by multiple sites of interaction allows a transposase to locate its transposon ends amidst a sea of chromosomal DNA, mechanism, overview. The enzyme possesses a RNaseH-like catalytic domain interrupted by a large [.alpha]-helical insertion domain, and an N-terminal intertwined dimerization domain. Together, these domains catalyze the chemical steps of DNA nicking, hairpin formation, and DNA strand transfer that comprise hAT transposition (not stated); Musca domestica [Hickman 2014]

Substrates and products:
- Sleeping Beauty transposase excision activity is quantified using a fluorescence-activated cell sorting (FACS)-based excision assay in HeLa cells, overall SB transposition activity is also detected in HeLa cells; Homo sapiens [Voigt 2016]
- Tgf2 is an autonomously active vertebrate transposon that is efficient at gene-transfer in teleost fish. The N-terminal zinc finger domain of Tgf2 transposase contributes to DNA binding and to transposition activity. Proposed model for Tgf2 transposition, overview; Carassius auratus [Jiang 2016]
- The reaction of DNA transposition begins when the transposase enzyme binds to the transposon DNA. Folding of the specific DNA recognition subdomain of the sleeping beauty transposase is temperature-dependent and is required for its binding to the transposon DNA. Only the folded conformation of the specific DNA recognition subdomain of the Sleeping Beauty transposase, the PAI subdomain, binds to the transposon DNA. The PAI subdomain is well folded at low temperatures, but the presence of unfolded conformation gradually increases at temperatures above 15°C. DNA-binding of folded and unfolded conformations of the PAI subdomain, overview; Homo sapiens [Leighton 2014]
- for examination of the transposition activity of recombinant Tgf2 TPase, microinjection is performed in blunt snout bream embryos at 1-2 cell stage. When donor plasmid pTgf2-EF1alpha-EGFP is co-injected with recombinant Tgf2 TPase protein, 74% of the embryos show almost ubiquitous and uniform expression of EGFP, while 31% control embryos by injected donor plasmid show only mosaic expression of EGFP. Four EGFP-positive blunt snout bream are sampled from the group coinjected with donor plasmid with recombinant Tgf2 TPase. An 8-bp direct repeat of target DNA at the integration site, the signature of hAT family transposons, is created adjacent to both ends of Tgf2 at the integration sites in all fish, indicating the recombinant Tgf2 TPase insertions occur by transposition; Carassius auratus [Xu 2015]
- identification of multiple DNA binding sites for the THAP domain of the Galileo transposase in the long terminal inverted-repeats, these TIRs and other Foldback-like elements may provide the transposase with its binding specificity; Drosophila buzzatii [Marzo 2013]
- incubation of Kat1 and a 197 bp duplex corresponding to TIR-R with 48 bp from the transposon and 149 bp flanking DNA. First Kat1 cleaves the transposon end, generating a free 3' hydroxyl. Joining of one 3'-OH to the target generates a nicked plasmid or single end-joining (SEJ) product. If two 3'-OHs join the target at complementary positions on opposite strands, the plasmid is linearized generating a double end-joining (DEJ) product. Kat1 displays target joining, generating both SEJ- and DEJ-products; Kluyveromyces lactis [Chiruvella 2016]
- incubation of Kat1 with a 40 bp duplex representing imperfect inverted repeat TIR-R and including 30 bp from the transposon end and 10 bp from the flanking DNA. Kat1 cleaves the upper strand primarily at GTATA*C and to less extent at GTAT*AC. In the reaction using 3' end-labeling of the upper strand a product of 23 nts is observed. The products formed from the lower strand are hairpin-capped. No substrate: a 40 bp duplex representing imperfect inverted repeat TIR-L; Kluyveromyces lactis [Chiruvella 2016]
- interaction analysis of full-length enzyme and of PAI subdomain with transposon DNA, overview; Homo sapiens [Carpentier 2014]
- the TnpA transposase precisely cleaves leaft and right ends (LE and RE) of a gene without leaving behind a scar sequence. Development of a simple and precise method for genome manipulation in Escherichia coli that alters the gene sequence without leaving foreign DNA in the chromosome. This strategy involves PCR amplification of a DNA cassette containing ISHp608-LE (left end)-antibiotic resistance gene-counterselection marker-ISHp608-RE (right end) by using primers containing extensions homologous to the adjacent regions of the target gene on the chromosome. The lambda Red-mediated recombination of the PCR product and antibiotic resistance screening results in transformants with a modified gene target. The ISHp608-LE-antibiotic resistance gene-counterselection marker-ISHp608-RE cassette can then be excised using a temperature sensitive plasmid expressing the TnpA transposase, which precisely cleaves ISHp608-LE and ISHp608-RE without leaving a scar sequence. For introduction of IS608 LE and RE into the gene of interest, lambda-Red recombination is utilized, which does not require in vitro manipulations such as restriction digestion, ligation or construction of a suicide vector. Diagram of plasmids containing selectable and excisable IS608 cassettes, overview; Escherichia coli O103:H2, Escherichia coli O103:H2 EHEC [Thakker 2016]
- the transposase encoded by Acidiphilium binds to the archaeal sliding clamp (PCNA) of Methanosarcina and to the beta sliding clamp of Acidiphilium, Leptospirillum, and Escherichia coli; Acidiphilium sp. PM [Diaz-Maldonado 2015]
- the transposase encoded by Methanosarcina IS1634 binds to the sliding clamp of Acidiphilium beta; Methanosarcina barkeri, Methanosarcina barkeri DSM 804 [Diaz-Maldonado 2015]
- formation of a Hermes transposase-DNA complex. Bipartite DNA recognition at hAT transposon ends and Hermes-DNA interactions within the transpososome. No protein-DNA interactions involving bp 12-16 of the TIR. The avidity provided by multiple sites of interaction allows a transposase to locate its transposon ends amidst a sea of chromosomal DNA, mechanism, overview. The enzyme possesses a RNaseH-like catalytic domain interrupted by a large [.alpha]-helical insertion domain, and an N-terminal intertwined dimerization domain. Together, these domains catalyze the chemical steps of DNA nicking, hairpin formation, and DNA strand transfer that comprise hAT transposition; products: (not stated); Musca domestica [Hickman 2014]

Metals and ions:
- His16, Asp59, and His60 play important roles in maintaining the metal binding site; Saccharolobus solfataricus [Lee 2005]
- Mg2+ (required); Homo sapiens, Escherichia coli [Voigt 2016, Choi 2014]

Activators (+):
- increasing the strength of the interaction between beta sliding clamp and transposase results in a higher transposition rate in vivo; Methanosarcina barkeri, Acidiphilium sp. PM [Diaz-Maldonado 2015]

Function:
- deletion of the GI-2 integrase and the wbkA flanking transposase improves the stability of Brucella melitensis , Rev 1 mutant strain Rev2 is more effectively used as a vaccine compared to strain Rev 1, overview; Brucella melitensis [Mancilla 2013]
- increasing the strength of the interaction between beta sliding clamp and transposase results in a higher transposition rate in vivo. The interaction might determine the potential of insertion sequences to be mobilized in bacterial populations and also their ability to proliferate within chromosomes. Insertion sequences are the simplest mobile genetic elements as they often contain just a single gene encoding the transposase required for transposition; Methanosarcina barkeri [Diaz-Maldonado 2015]
- increasing the strength of the interaction between beta sliding clamp and transposase results in a higher transposition rate in vivo. The interaction might determine the potential of insertion sequences to be mobilized in bacterial populations and also their ability to proliferate within chromosomes. Insertion sequences are the simplest mobile genetic elements as they often contain just a single gene encoding the transposase required for transposition. Ability of the Acidiphilium IS1634 family member to proliferate in Escherichia coli, an organism in which this IS family has never been detected; Acidiphilium sp. PM [Diaz-Maldonado 2015]
- modeling of the SB transposase/transposon end/target DNA complex, overview; Homo sapiens [Voigt 2016]
- temperature dependence of the PAI self-diffusion coefficient at pH 5.0 and pH 7.0 over the temperature range 5-35°C, pH 5.0, detection by NMR spectroscopy and intrinsic tyrosine fluorescence and rayleigh light scattering; Homo sapiens [Leighton 2014]
- the Tgf2 element is 4,720 bp long, and the full length Tgf2 transposase is 686 aa long, structure modeling, overview; Carassius auratus [Jiang 2016]
- evolution (IS1634-1 or gene APM_2825 in the sequenced 2007 culture might be a recent insertion in the chromosome); Acidiphilium sp. PM [Diaz-Maldonado 2015]
- evolution (Sleeping Beauty is a member of the mariner family of DNA transposons); Homo sapiens [Leighton 2014]
- evolution (Sleeping Beauty is a prominent Tc1/mariner superfamily DNA transposon, mobilized by a transposase enzyme that catalyses DNA cleavage and integration at short specific sequences at the transposon ends); Homo sapiens [Voigt 2016]
- evolution (Tgf2 belongs to the hAT superfamily of transposons, Carassius auratus Tgf2 transposon is another autonomously active vertebrate hAT transposon); Carassius auratus [Jiang 2016]
- evolution (protein coevolutionary information can be used to classify groups of physically connected, coevolving residues into elements called sectors, which are useful for understanding the folding, allosteric interactions, and enzymatic activity of proteins. Sleeping Beauty transposase contains two sectors, which span across conserved domains, and are enriched in DNA-binding residues, indicating that the DNA binding and endonuclease functions of the transposase coevolve. Sector residues are highly sensitive to mutations, and most mutations of these residues strongly reduce transposition rate. Mutations with a strong effect on free energy of folding in the DDE domain of the transposase significantly reduce transposition rate. Mutations that influence DNA and protein-protein interactions generally reduce transposition rate, although most hyperactive mutants are also located on the protein surface, including residues with protein-protein interactions. Hyperactivity results from the modification of protein interactions, rather than the stabilization of protein fold. Mutations in sector, conserved and core residues usually have a destabilizing effect on the structure, effects of mutations on folding energies, and effect of protein-protein and protein-DNA interactions on transposition rate, overview); Homo sapiens [Abrusan 2016]
- evolution (the IS1341-type transposase is part of the widespread IS200/605 family, the most ancient family in the archaeal domain of life. Presence in Halobacterium salinarum strain NRC-1 of a probable sotRNA in a nonfunctional IS1341-type transposase gene, a truncated small 120 bp long pseudogene identical to OE5220R, suggests that sotRNA presence may somehow be the reason why these defective elements have not been lost from the genomes); Halobacterium salinarum [Gomes-Filho 2015]
- evolution (the SB transposon is the most active DNA transposon in vertebrate animal cells); Homo sapiens [Carpentier 2014]
- evolution (the enzyme Galileo is a members of the P-element superfamily. In contrast to other members of the P-element superfamily, it has unusually long terminal inverted-repeats (TIRs) that resemble those of Foldback elements. Different subfamilies of Galileo exist, known as DbuzGalileo-K and DbuzGalileo-N,while DbuzGalileo-G denotes the subfamily of the synthetic element. The various Galileo subfamilies have TIRs of different lengths, but share significant sequence homologies at the tips of the elements where one might expect the transposase to bind. Comparison of THAP domain protein sequences and cross-reactivity between the subfamilies, overview); Drosophila buzzatii [Marzo 2013]
- evolution (the enzyme belongs to the IS711 transposases); Brucella melitensis [Mancilla 2013]
- evolution (the enzyme belongs to the family of hAT transposases); Zea mays [Lamb-Palmer 2013]
- evolution (the enzyme is a member of the IS1634 family); Methanosarcina barkeri, Acidiphilium sp. PM [Diaz-Maldonado 2015]
- evolution (the goldfish Tgf2 transposon belongs to the Hobo/Activator/Tam3 (hAT) family. hAT elements are an ancient family of transposons and are abundant throughout a variety of species); Carassius auratus [Xu 2015]
- evolution (the goldfish Tgf2 transposon belongs to the Hobo/Activator/Tam3 (hAT) family. hAT elements are an ancient family of transposons and are abundant throughout a variety of species. The NLS of Tgf2 transposase is identical to that of the Tol2 transposase, indicating the evolutionary importance of these sequences for NLS function); Carassius auratus [Shen 2016]
- evolution enzyme Hermes is a member of the hAT transposon superfamily, which has active representatives, including McClintock's archetypal Ac mobile genetic element, in many eukaryotic species; Musca domestica [Hickman 2014]
- malfunction (a TnsC mutant defective in interaction with TnsB is defective for Tn7 transposition both in vitro and in vivo); Escherichia coli [Choi 2014]
- malfunction (loss of the nuclear localization signal (NLS) domain results in expression in the cytoplasm but not in the nucleus); Carassius auratus [Shen 2016]
- malfunction (mutation of the GI-2 int gene and the wbk IS transposase in Rev 1, resulting in strain Rev2, maintains the S phenotype and shows lower dissociation levels. Combining the two mutations results in a strain (Rev 2) displaying a 95% decrease in dissociation with respect to parental Rev 1 under conditions promoting dissociation. Rev 2 does not differ from Rev 1 in the characteristics used in Rev 1 typing, i.e. growth rate, colonial size, reactivity with O-polysaccharide antibodies, phage, dye and antibiotic susceptibility. Strains Rev 2 and Rev 1 show similar attenuation and afforded similar protection in the mouse model of brucellosis vaccines. Deletions involving GI-2 and wbkA are the major causes of S-R dissociation of Bacillus melitensis strain Rev 1); Brucella melitensis [Mancilla 2013]
- malfunction (two truncated recombinant Tgf2 transposases with deletions in the N-terminal zinc finger domain, S1- and S2-Tgf2TPase, from goldfish cDNAs both losing their DNA-binding ability in vitro, specifically at the ends of Tgf2 transposon. Mutant S1- and S2-Tgf2TPases mediate gene transfer in the zebrafish genome in vivo at a significantly lower efficiency (21%-25%), in comparison with L-Tgf2TPase (56% efficiency). Compared to L-Tgf2TPase, truncated Tgf2TPases catalyze imprecise excisions with partial deletion of TE ends and/or plasmid backbone insertion/deletion. The gene integration into the zebrafish genome mediated by truncated Tgf2TPases is imperfect, creating incomplete 8-bp target site duplications at the insertion sites. N-terminal truncated Tgf2 transposases lose their DNA-binding activity); Carassius auratus [Jiang 2016]
- metabolism (DNA cut-and-paste transposons are discrete DNA segments that move from place to place within genomes via excision from a donor site by double-strand DNA breaks and insertion into a target site. These events are mediated by nucleoprotein complexes whose assembly regulates and coordinates breakage and joining. Multiple protein-protein and protein-DNA interactions are involved in assembly of these nucleoprotein complexes); Escherichia coli [Choi 2014]
- metabolism (Hfq represses IS10/Tn10 transposase expression through both antisense RNA-dependent and independent mechanisms. Hfq binds directly to the ribosome-binding site of IS10 transposase mRNA to inhibit translation, regulatory role of Hfq in the absence of the IS10 antisense RNA. The interaction is critical for the in vivo association of Hfq and RNA-IN. Hfq is a critical component of post-transcriptional regulatory networks in most bacteria); Escherichia coli [Ellis 2015]
- physiological function (Galileo is a DNA transposon responsible for the generation of several chromosomal inversions in Drosophila); Drosophila buzzatii [Marzo 2013]
- physiological function (IS10R encodes a functional transposase protein that catalyzes the chemical steps in Tn10/IS10 transposition. In addition to transposase mRNA (RNA-IN), IS10 encodes an asRNA (RNA-OUT) that represses transposase translation by blocking ribosome binding); Escherichia coli [Ellis 2015]
- physiological function (IS30-like transposase in the archaeal kingdom may have relevance for horizontal gene transfer); Saccharolobus solfataricus [Ammendola 1998]
- physiological function (Kat1 promotes joining of the transposon end into a target DNA molecule in vitro. Kat1 can form hexamers when complexed with DNA. Kat1 binds DNA non-specifically and the DNA interaction is dependent on a Zn2+-finger motif in its N-terminus); Kluyveromyces lactis [Chiruvella 2016]
- physiological function (Sleeping Beauty (SB) transposon is a nonviral gene transfer vector, already used in clinical trials. Full-length dysferlin transfer by the hyperactive sleeping beauty transposase restores dysferlin-deficient muscle, which can be used for nonviral gene delivery of full-length human dysferlin into muscle cells, along with a successful and efficient transplantation into into skeletal muscle to cure dysferlin-deficient muscular dystrophy by gene therapy. Dysferlin-deficient muscular dystrophy is a progressive disease characterized by muscle weakness and wasting caused by mutations in DYSF, a large, multiexonic gene that forms a coding sequence of 6.2 kb. The hyperactive SB system consists of a transposon DNA sequence and a transposase protein, SB100X, that can integrate DNA over 10 kb into the target genome); Homo sapiens [Escobar 2016]
- physiological function (Tgf2 is an autonomously active vertebrate transposon that is efficient at gene-transfer in teleost fish); Carassius auratus [Jiang 2016]
- physiological function (Tgf2 transposase can mediate efficient gene transfer in teleost fish); Carassius auratus [Shen 2016]
- physiological function (Tn5 transposase is capable of direct tagmentation of RNA/DNA hybrids in vitro. This activity can be used to replace the traditional library construction procedure of RNA sequencing); Escherichia coli [Lu 2020]
- physiological function (all the catalytic steps of transposition occur within the context of a dimeric transpososome. Transposition is carried out by a single transposase dimer and double strand cleavage at the transposon ends is carried out by the same active site. The DDE/D active site can hydrolyze DNA strands of opposite polarity); Homo sapiens [Claeys Bouuaert 2017]
- physiological function (hAT transposase Buster forms filamentous structures, or rodlets, in human tissue culture cells, after gene transfer to adult mice, and ex vivo in cell-free conditions. GFP-laced rodlets in human cells form quickly in a dynamic process involving fusion and fission. Transposition declines after transposase concentrations become high enough for visible transposase rodlets to appear); Tribolium castaneum [BRENDA reference 762040]
- physiological function (the excision of transposon Tn7 from a donor site and its insertion into its preferred target site, attachment site attTn7, is mediated by four Tn7-encoded transposition proteins: TnsA, TnsB, TnsC, and TnsD. Transposition requires the assembly of a nucleoprotein complex containing all four Tns proteins and the DNA substrates, the donor site containing Tn7, and the preferred target site attTn7. TnsA and TnsB together form the heteromeric Tn7 transposase, and TnsD is a target-selecting protein that binds specifically to attTn7. TnsC is the key regulator of transposition, interacting with both the TnsAB transposase and TnsD-attTn7. TnsC interacts directly with TnsB via its C-terminus, identification of the specific region of TnsC involved in the TnsB-TnsC interaction during transposition. TnsC amino acids L475 and L476 play important roles in the interaction of the peptide TnsB with TnsC. Tn7 displays cis-acting target immunity, which blocks Tn7 insertion into a target DNA that already contains Tn7, the direct TnsB-TnsC interaction also mediates cis-acting Tn7 target immunity. TnsC also interacts directly with the target selector protein TnsD, TnsC and TnsD together form a complex with the transposon attachment site attTn7. Interaction analysis, overview); Escherichia coli [Choi 2014]
- physiological function (the maize activator (Ac) transposase recognizes and excises Ac and Dissociation (Ds) elements and mediates insertion elsewhere in the genome. Insertions of Ds can cause disruption in gene sequences, involvement of Ac transposase in Ds movement); Zea mays [Lamb-Palmer 2013]

Expression:
- impact of mutant forms of Hfq on IS10 transposase expression and transposition, Hfq binding of native RNA-IN in vivo is inhibited by site 1 mutations, overview; Escherichia coli [Ellis 2015]
- down-regulated (Hfq represses IS10/Tn10 transposase expression through both antisense RNA-dependent and independent mechanisms. Hfq binds directly to the ribosome-binding site of IS10 transposase mRNA to inhibit translation, Hfq binding to site 1 is critical for regulation of transposase expression in vivo. An interaction between the distal surface of Hfq and the ribosome-binding site of transposase mRNA (RNA-IN) is required for repressing translation initiation. Hfq represses transposase translation by facilitating antisense pairing as well as through an antisense-independent mechanism, overview. 3.2Fold decrease in transposase expression in the presence versus the absence of Hfq); Escherichia coli [Ellis 2015]
- up-regulated (the small RNA ChiX activates transposase expression by titrating Hfq away from transposase mRNA, RNA-IN. Overexpression of ChiX results in a 4.5fold reduction in the amount of RNA-IN associated with Hfq. ChiX positively regulates IS10 transposase translation. ChiX competes with RNA-IN for Hfq-binding in vivo); Escherichia coli [Ellis 2015]

References:
[Kang 2006] Kang, J.Y.; Lee, H.H.; Kim, do J.; Han, S.H.; Kim, O.; Kim, H.S.; Lee, S.J.; Suh, S.W. Overexpression, crystallization and preliminary X-ray crystallographic analysis of a putative transposase from Thermoplasma acidophilum encoded by the Ta0474 gene (2006), Acta Crystallogr. Sect. F, 62, 1147-1149.
[Ammendola 1998] Ammendola, S.; Politi, L.; Scandurra, R. Cloning and sequencing of ISC1041 from the archaeon Sulfolobus solfataricus MT-4, a new member of the IS30 family of insertion elements (1998), FEBS Lett., 428, 217-223.
[Lee 2005] Lee, H.H.; Yoon, J.Y.; Kim, H.S.; Kang, J.Y.; Kim K.H.; Kim, D.J.; Ha, J.Y.; Mikami, B.; Yoon, H.J.; Suh, S.W. Crystal structure of a metal ion-bound IS200 transposase (2005), J. Biol. Chem., 281, 4261-4266.
[Thakker 2016] Thakker, C.; Lin, K.; Martini-Stoica, H.; Bennett, G.N. Use of transposase and ends of IS608 enables precise and scarless genome modification for modulating gene expression and metabolic engineering applications in Escherichia coli (2016), Biotechnol. J., 11, 80-90.
[Hickman 2014] Hickman, A.B.; Ewis, H.E.; Li, X.; Knapp, J.A.; Laver, T.; Doss, A.L.; Tolun, G.; Steven, A.C.; Grishaev, A.; Bax, A.; Atkinson, P.W.; Craig, N.L.; Dyda, F. Structural basis of hAT transposon end recognition by Hermes, an octameric DNA transposase from Musca domestica (2014), Cell, 158, 353-367.
[Marzo 2013] Marzo, M.; Liu, D.; Ruiz, A.; Chalmers, R. Identification of multiple binding sites for the THAP domain of the Galileo transposase in the long terminal inverted-repeats (2013), Gene, 525, 84-91.
[Shen 2016] Shen, X.D.; Hou, F.; Chen, J.; Jiang, X.Y.; Zou, S.M. Identification of nuclear localization signal within goldfish Tgf2 transposase (2016), Gene, 593, 21-27.
[Lamb-Palmer 2013] Lamb-Palmer, N.; Singh, M.; Dalton, J.; Singh, J. Prokaryotic expression and purification of soluble maize Ac transposase (2013), Mol. Biotechnol., 54, 685-691.
[Xu 2015] Xu, H.L.; Shen, X.D.; Hou, F.; Cheng, L.D.; Zou, S.M.; Jiang, X.Y. Prokaryotic expression and purification of soluble goldfish Tgf2 transposase with transposition activity (2015), Mol. Biotechnol., 57, 94-100.
[Ellis 2015] Ellis, M.J.; Trussler, R.S.; Haniford, D.B. Hfq binds directly to the ribosome-binding site of IS10 transposase mRNA to inhibit translation (2015), Mol. Microbiol., 96, 633-650.
[Escobar 2016] Escobar, H.; Schoewel, V.; Spuler, S.; Marg, A.; Izsvak, Z. Full-length dysferlin transfer by the hyperactive sleeping beauty transposase restores dysferlin-deficient muscle (2016), Mol. Ther. Nucleic Acids, 5, e277.
[Abrusan 2016] Abrusan, G.; Yant, S.R.; Szilagyi, A.; Marsh, J.A.; Mates, L.; Izsvak, Z.; Barabas, O.; Ivics, Z. Structural determinants of sleeping beauty transposase activity (2016), Mol. Ther., 24, 1369-1377.
[Voigt 2016] Voigt, F.; Wiedemann, L.; Zuliani, C.; Querques, I.; Sebe, A.; Mates, L.; Izsvak, Z.; Ivics, Z.; Barabas, O. Sleeping Beauty transposase structure allows rational design of hyperactive variants for genetic engineering (2016), Nat. Commun., 7, 11126.
[Leighton 2014] Leighton, G.O.; Konnova, T.A.; Idiyatullin, B.; Hurr, S.H.; Zuev, Y.F.; Nesmelova, I.V. The folding of the specific DNA recognition subdomain of the sleeping beauty transposase is temperature-dependent and is required for its binding to the transposon DNA (2014), PLoS ONE, 9, e112114.
[Choi 2014] Choi, K.Y.; Spencer, J.M.; Craig, N.L. The Tn7 transposition regulator TnsC interacts with the transposase subunit TnsB and target selector TnsD (2014), Proc. Natl. Acad. Sci. USA, 111, E2858-E2865.
[Carpentier 2014] Carpentier, C.E.; Schreifels, J.M.; Aronovich, E.L.; Carlson, D.F.; Hackett, P.B.; Nesmelova, I.V. NMR structural analysis of Sleeping Beauty transposase binding to DNA (2014), Protein Sci., 23, 23-33.
[Gomes-Filho 2015] Gomes-Filho, J.V.; Zaramela, L.S.; Italiani, V.C.; Baliga, N.S.; Vencio, R.Z.; Koide, T. Sense overlapping transcripts in IS1341-type transposase genes are functional non-coding RNAs in archaea (2015), RNA Biol., 12, 490-500.
[Diaz-Maldonado 2015] Diaz-Maldonado, H.; Gomez, M.J.; Moreno-Paz, M.; San Martin-Uriz, P.; Amils, R.; Parro, V.; Lopez de Saro, F.J. Transposase interaction with the beta sliding clamp: effects on insertion sequence proliferation and transposition rate (2015), Sci. Rep., 5, 13329.
[Jiang 2016] Jiang, X.Y.; Hou, F.; Shen, X.D.; Du, X.D.; Xu, H.L.; Zou, S.M. The N-terminal zinc finger domain of Tgf2 transposase contributes to DNA binding and to transposition activity (2016), Sci. Rep., 6, 27101.
[Mancilla 2013] Mancilla, M.; Grillo, M.J.; de Miguel, M.J.; Lopez-Goni, I.; San-Roman, B.; Zabalza-Barangua, A.; Moriyon, I. Deletion of the GI-2 integrase and the wbkA flanking transposase improves the stability of Brucella melitensis Rev 1 vaccine (2013), Vet. Res., 44, 105.
[Kia 2017] Kia, A.; Gloeckner, C.; Osothprarop, T.; Gormley, N.; Bomati, E.; Stephenson, M.; Goryshin, I.; He, M.M. Improved genome sequencing using an engineered transposase (2017), BMC Biotechnol., 17, 006 .
[Lu 2020] Lu, B.; Dong, L.; Yi, D.; Zhang, M.; Zhu, C.; Li, X.; Yi, C. Transposase-assisted tagmentation of RNA/DNA hybrid duplexes (2020), eLife, 9, 1-16 .
[Boehme 2016] Boehme, P.; Zhang, W.; Solanki, M.; Ehrke-Schulz, E.; Ehrhardt, A. A high-capacity adenoviral hybrid vector system utilizing the hyperactive sleeping beauty Transposase SB100X for enhanced integration (2016), Mol. Ther. Nucleic Acids, 5, e337 .
[Querques 2019] Querques, I.; Mades, A.; Zuliani, C.; Miskey, C.; Alb, M.; Grueso, E.; Machwirth, M.; Rausch, T.; Einsele, H.; Ivics, Z.; Hudecek, M.; Barabas, O. A highly soluble Sleeping Beauty transposase improves control of gene insertion (2019), Nat. Biotechnol., 37, 1502-1512 .
[Claeys Bouuaert 2017] Claeys Bouuaert, C.; Chalmers, R. A single active site in the mariner transposase cleaves DNA strands of opposite polarity (2017), Nucleic Acids Res., 45, 11467-11478 .
[BRENDA reference 762040] BRENDA reference 762040 
[BRENDA reference 762045] BRENDA reference 762045 
[Chiruvella 2016] Chiruvella, K.K.; Rajaei, N.; Jonna, V.R.; Hofer, A.; Astroem, S.U. Biochemical characterization of Kat1 a domesticated hAT-transposase that induces DNA hairpin formation and MAT-switching (2016), Sci. Rep., 6, 21671 .